Pathway figure: Novel molecular regulation of Wnt/Beta-catenin pathway
Paper: MicroRNA roles in beta-catenin pathway. Kai Huang, et al. Mol Cancer. 2010;9:252-252. PMC2955614, F5
Automatic matches of the figure's words to Homo sapiens gene names (unchecked): CDH1, EGFR, CTNNB1, GSK3B, ZEB2, ZEB1, APC, STAT3, AKT1, SIAH1, E2F1, TNIK, KLF4, HDAC3, HDAC1, GBX2, FOXC1, VENTX

Caption: Novel molecular regulation of Wnt/β-catenin pathway. Particular Wnt/β-catenin signaling pathways affected by upstream regulators, coregulators and downstream targets are described in detail in the review.
